MNXR204895: reaction in the MetaNetX namespace

Reaction: (Gal)6 (Glc)1 (GlcNAc)3 (LFuc)2 (Cer)1 [side 1] = (Gal)6 (Glc)1 (GlcNAc)3 (LFuc)2 (Cer)1 [side 2]
Mass and charge balanced. Transport between compartments.
Compounds:
- (Gal)6 (Glc)1 (GlcNAc)3 (LFuc)2 (Cer)1 (MNXM1563982; vmhM:galgalfucfucgalacglcgalacglcgal14acglcgalgluside_hs), C97H165N4O61*, charge 0, SMILES [*]C(=O)N[C@@H](CO[C@@H]1O[C@H](CO)[C@@H](O[C@@H]2O[C@H](CO)[C@H](O)[C@H](O[C@@H]3O[C@H](CO)[C@@H](O[C@@H]4O[C@H](CO[C@@H]5O[C@H](CO)[C@@H](O[C@@H]6O[C@H](CO)[C@H](O)[C@H](O[C@H]7O[C@H](CO)[C@H](O)[C@H](O)[C@H]7O)[C@H]6O)[C@H](O[C@@H]6O[C@@H](C)[C@@H](O)[C@@H](O)[C@@H]6O)[C@H]5NC(C)=O)[C@H](O)[C@H](O[C@@H]5O[C@H](CO)[C@@H](O[C@@H]6O[C@H](CO)[C@H](O)[C@H](O[C@H]7O[C@H](CO)[C@H](O)[C@H](O)[C@H]7O)[C@H]6O)[C@H](O[C@@H]6O[C@@H](C)[C@@H](O)[C@@H](O)[C@@H]6O)[C@H]5NC(C)=O)[C@H]4O)[C@H](O)[C@H]3NC(C)=O)[C@H]2O)[C@H](O)[C@H]1O)[C@H](O)/C=C/CCCCCCCCCCCCC

The same reaction in each source database:
- VMH GALGALFUCFUCGALACGLCGALACGLCGAL14ACGLCGALGLUSIDEte: (Gal)6 (Glc)1 (GlcNAc)3 (LFuc)2 (Cer)1 [extracellular] => (Gal)6 (Glc)1 (GlcNAc)3 (LFuc)2 (Cer)1 [cytosol]
- VMH GALGALFUCFUCGALACGLCGALACGLCGAL14ACGLCGALGLUSIDEtg: (Gal)6 (Glc)1 (GlcNAc)3 (LFuc)2 (Cer)1 [Golgi] => (Gal)6 (Glc)1 (GlcNAc)3 (LFuc)2 (Cer)1 [cytosol]
